Relations between molecules in a Homo sapiens pathway from INOH.
These relations were computed from reaction records, so a cited paper may support only one of the underlying steps. Where INOH names a whole class, such as kinases, every member is listed, tested or not.

1-phosphatidyl-1D-myo-inositol 3,4,5-trisphosphate affects AKT1, AKT2, AKT3 [PMID 13678960, 17373657, 17988211]; PDPK1 [PMID 17373657, 17988211, 18226095].
PDPK1 changes the state of AKT1 [PMID 7637810, 8524413, 8617294, 8978681, 9065430, 9094314 and 1405 more]; AKT2 [PMID 7637810, 8524413, 8978681, 9065430, 9094314, 9109420 and 33 more]; AKT3 [PMID 7637810, 9512493, 9736715, 10208883, 11406365, 12167717 and 22 more].
PDPK1 controls phosphorylation of AKT1 [PMID 7637810, 8524413, 8617294, 8978681, 9065430, 9094314 and 1399 more]; AKT2 [PMID 8524413, 8978681, 9065430, 9094314, 9109420, 9228007 and 27 more]; AKT3 [PMID 9512493, 10208883, 11406365, 12169433, 15456405, 15734146 and 16 more].
1-phosphatidyl-1D-myo-inositol 4,5-bisphosphate is consumed under control of PIK3CA [PMID 2174051, 7624799, 7713498, 8246984, 9113989, 10508235 and 13 more]; PIK3CB [PMID 2174051, 7624799, 7713498, 8246984, 9113989, 10508235 and 14 more]; PIK3CD [PMID 2174051, 7624799, 7713498, 8246984, 9113989, 10508235 and 12 more].
1-phosphatidyl-1D-myo-inositol 4,5-bisphosphate is used to produce 1-phosphatidyl-1D-myo-inositol 3,4,5-trisphosphate [PMID 10508235, 11406365, 12461567, 13678960, 15653324, 15734146 and 11 more].
PIK3CA controls production of 1-phosphatidyl-1D-myo-inositol 3,4,5-trisphosphate [PMID 10508235, 10551845, 11406365, 12461567, 13678960, 15653324 and 7 more].
PIK3CB controls production of 1-phosphatidyl-1D-myo-inositol 3,4,5-trisphosphate [PMID 8246984, 10508235, 10551845, 11406365, 11752399, 11916960 and 9 more].
PIK3CD controls production of 1-phosphatidyl-1D-myo-inositol 3,4,5-trisphosphate [PMID 9113989, 10508235, 11406365, 12461567, 13678960, 15653324 and 6 more].

Genes (7): AKT1, AKT2, AKT3, PDPK1, PIK3CA, PIK3CB, PIK3CD
Small molecules (2): 1-phosphatidyl-1D-myo-inositol 3,4,5-trisphosphate; 1-phosphatidyl-1D-myo-inositol 4,5-bisphosphate

Pathway: AKT(PKB) activation signaling ( PDGF signaling pathway )